Ortholog: botulinum neurotoxin type non-toxic component
KEGG ortholog K16623
Symbol: ntnH

## Pathways
* Two-component system (map02020)

## Functional classification
* KEGG Orthology (KO) > Brite Hierarchies > Protein families: signaling and cellular processes > Bacterial toxins
* Bacterial toxins > Type III toxins: Intracellular toxins > Metalloprotease > Botulinum neurotoxin (BoNT)

## References
* Popoff MR and Bouvet P. Clostridial toxins. Future Microbiol 4:1021-64 (2009) doi:10.2217/fmb.09.72
* Ohyama T. [Function and subunit structure of botulinum toxin]. Tanpakushitsu Kakusan Koso 51:2334-40 (2006)
* Carter AT et al. Independent evolution of neurotoxin and flagellar genetic loci in proteolytic Clostridium botulinum. BMC Genomics 10:115 (2009) doi:10.1186/1471-2164-10-115
